# pyp3

Organism: Schizosaccharomyces pombe
Source: Gene Ontology annotations (PomBase)

Targets (1):
- cdc2 (SPBC11B10.09), cyclin-dependent protein kinase Cdk1/Cdc2: target of protein tyrosine phosphatase activity, direct assay, during or as part of positive regulation of G2/M transition of mitotic cell cycle, PMID 1464318

Regulator gene: SPAC11E3.09, protein tyrosine phosphatase Pyp3
